WHSC1: innate immunity interactions
Curated in InnateDB. Organism: Homo sapiens.

APP physically associates with WHSC1 (physical association). protein array, PMID 21832049